FMN regulon
Thermus aquaticus Y51MC23, RegPrecise 3

Biological process: Riboflavin biosynthesis
Effector: Flavin mononucleotide
Regulator family: RF00050
Regulog: FMN - Deinococcus-Thermus
Regulator type: RNA regulatory element
Size: 3 genes in 1 operons
Method: comparative genomics reconstruction; positions are relative to the first gene's start codon

Regulated operons:
- ribD-ribE-ribBA. Element: ACCTCCTTCGGGGCG... at -122 (score 93). Genes: ribD (TaqDRAFT_3862): Diaminohydroxyphosphoribosylaminopyrimidine deaminase (EC 3.5.4.26) / 5-amino-6-(5-phosphoribosylamino)uracil reductase (EC 1.1.1.193); ribE (TaqDRAFT_3863): Riboflavin synthase alpha chain (EC 2.5.1.9); ribBA (TaqDRAFT_3864): 3,4-dihydroxy-2-butanone 4-phosphate synthase / GTP cyclohydrolase II (EC 3.5.4.25).
